S-adenosyl-L-methionine biosynthesis in Mycobacterium sp. (strain KMS)

Class: Amino-acid biosynthesis

Sub-pathway: S-adenosyl-L-methionine from L-methionine
Step 1 of 1: S-adenosylmethionine synthase, gene metK (Mkms_2420), UniProt A1UFL0, EC 2.5.1.6
  L-methionine + ATP + H2O = S-adenosyl-L-methionine + phosphate + diphosphate [RHEA:21080]
  Cofactors: Mg(2+), K(+)
  Location: Cytoplasm
  Function: Catalyzes the formation of S-adenosylmethionine (AdoMet) from methionine and ATP. The overall synthetic reaction is composed of two sequential steps, AdoMet formation and the subsequent tripolyphosphate hydrolysis which occurs prior to release of AdoMet from the enzyme.
  Evidence for the pathway: by sequence model
